Curated chemical-gene interactions, Comparative Toxicogenomics Database
Organism: Rattus norvegicus

Interactions in context:
- the compound binds to and results in decreased activity of CHRM3 protein (PMID 15105209)
- Metoclopramide inhibits the reaction [the compound binds to CHRM3 protein] (PMID 15105209)

Compound: 4-diphenylacetoxy-N-methylpiperidine methobromide (MeSH C519669)
